AGT (Homo sapiens): relations recorded in Comparative Toxicogenomics Database
This database curates links between chemicals and genes. Its gene-to-gene pairs are inferred by rule, often only because both genes are linked to the same chemical, so the cited papers may not show a direct effect.

AGT catalyses a step that follows the step catalysed by ABCC2 [PMID 17666345, 29681089]; ACHE [PMID 16003179, 23688862]; ADCYAP1 [PMID 19926922, 28235592]; ADCYAP1R1 [PMID 19926922, 28235592]; ADIPOQ [PMID 19081562, 28235592]; AGTR1 [PMID 11549694, 12088862, 19371736, 20175999, 22100847, 22798349]; AKR1C4 [PMID 21570127, 28235592]; AKT1 [PMID 16003179, 32045588]; ALB [PMID 1825077, 11549694, 12088862, 19371736, 20175999, 22100847 and 1 more]; ANGPTL4 [PMID 16003179, 28842503]; APOA5 [PMID 16003179, 24097064]; APOC3 [PMID 16003179, 24097064]; BDNF [PMID 17172126, 17666345]; BMP2 [PMID 20639315, 23313114, 28235592]; CAV1 [PMID 17666345, 18296501]; CD28 [PMID 14607919, 17666345]; CETP [PMID 16003179, 17931083, 25914138]; CGA [PMID 20926582, 28235592]; CGB3 [PMID 16085667, 18191855, 18832102, 19368227, 19541795, 20130263 and 12 more]; CGB5 [PMID 16085667, 18191855, 18832102, 19368227, 19541795, 20130263 and 12 more]; CGB8 [PMID 16085667, 18191855, 18832102, 19368227, 19541795, 20130263 and 12 more]; CPD [PMID 17666345, 21688280]; CPS1 [PMID 14718356, 17666345]; CRH [PMID 2831029, 8888355, 17170093, 20570051, 22100847, 28235592]; CSF1 [PMID 8193360, 17666345].
AGT catalyses a step that follows the step catalysed by CSF1R [PMID 7884313, 17666345]; CSF2 [PMID 8193360, 17666345]; CX3CL1 [PMID 18292196, 28235592]; CYP11A1 [PMID 11502818, 15819722, 28235592]; CYP11B1 [PMID 16054388, 19900470, 22100847, 22172629, 28235592]; CYP11B2 [PMID 11549694, 12088862, 12525251, 12783697, 15731365, 16043663 and 8 more]; CYP2E1 [PMID 17666345, 18845238]; DDAH2 [PMID 17666345, 32135237]; DGAT2 [PMID 16003179, 25164810, 25745068]; EDN1 [PMID 11187978, 17666345]; ESR1 [PMID 17666345, 18296501]; F2 [PMID 8408661, 17666345, 22207716, 22244921, 28235592]; F2R [PMID 22207716, 28235592]; F2RL3 [PMID 22207716, 28235592]; FADS2 [PMID 11916926, 16003179]; FASN [PMID 16003179, 18482975, 26670611]; FGF9 [PMID 22798350, 22872763, 28235592]; FSHB [PMID 17099214, 17656051, 18325989, 18511507, 18535249, 19081562 and 13 more]; GCLM [PMID 12975258, 17666345]; GNRH1 [PMID 19261682, 28235592]; GSTA1 [PMID 23650189, 28235592]; GSTA3 [PMID 18426392, 23650189, 28235592]; HLA-DRB1 [PMID 17075829, 17666345]; HMOX1 [PMID 17666345, 20888885]; HSD11B1 [PMID 15877012, 16054388, 16751407, 22100847, 22178014, 23264615 and 2 more].
AGT catalyses a step that follows the step catalysed by HSD3B1 [PMID 16054388, 28235592]; IFNG [PMID 10205001, 11161985, 11520904, 11529938, 11907163, 12244038 and 11 more]; IGF1 [PMID 17656051, 19081562, 21239528, 21315524, 21885231, 22798350 and 3 more]; IL1A [PMID 16968468, 17666345]; IL1B [PMID 7519435, 8903404, 8982730, 9312173, 9576743, 9698594 and 25 more]; IL4 [PMID 12115740, 17666345]; IL5 [PMID 17666345, 18206661]; INS [PMID 16003179, 16373398, 17666345, 23504962, 28951307]; IRS1 [PMID 10591678, 16003179]; KNG1 [PMID 10535458, 12672649, 17666345]; LEP [PMID 9312173, 17666345, 19849856, 28235592]; LEPR [PMID 19849856, 28235592]; LHB [PMID 16740971, 17154301, 19617652, 19926922, 21220312, 22155568 and 7 more]; LPL [PMID 16003179, 18698144, 22662114]; MAPK14 [PMID 11549694, 12088862, 14592955, 19371736, 20175999, 22100847 and 1 more]; MET [PMID 16003179, 32045588]; MIR125A [PMID 16003179, 33952798]; NAMPT [PMID 23315983, 28235592]; NOG [PMID 20639315, 28235592]; NOS1 [PMID 10206825, 10956627, 17098364, 17666345, 25766886]; NOS2 [PMID 8975779, 9288130, 9706149, 9743513, 10188978, 10450786 and 60 more]; NOS3 [PMID 10956627, 11740345, 12677255, 15207323, 15956360, 16344378 and 12 more]; NOX5 [PMID 17666345, 18556569]; NPPB [PMID 11549694, 12088862, 16333235, 19371736, 20175999, 20339970 and 2 more]; NQO1 [PMID 17490654, 17666345].
AGT catalyses a step that follows the step catalysed by NR1I2 [PMID 16003179, 22790967]; NR3C1 [PMID 17716631, 22100847, 28235592]; NR3C2 [PMID 16566900, 22100847, 28235592]; NR5A1 [PMID 20045459, 28235592]; NR5A2 [PMID 16003179, 29515023]; OXT [PMID 16554389, 22100847, 28235592]; PAEP [PMID 15852231, 28235592]; PAPPA [PMID 20130263, 28235592]; PCYT1A [PMID 16003179, 18930839]; PEBP1 [PMID 16003179, 26670611]; PIK3CA [PMID 17666345, 25601987]; PKM [PMID 16003179, 18482975]; PLPP6 [PMID 16003179, 18930839]; PML [PMID 16003179, 32929351]; POMC [PMID 2551692, 2831029, 3015796, 9881897, 11549694, 12088862 and 10 more]; PON1 [PMID 14996478, 16003179]; PPARA [PMID 16003179, 20404010]; PPARG [PMID 16527820, 17666345]; PRKAA1 [PMID 17666345, 20580385]; PRKAA2 [PMID 16003179, 18482975]; PRL [PMID 12650681, 17666345, 21688280, 28235592]; PTGS2 [PMID 17666345, 21300668]; RAD50 [PMID 21520325, 28235592]; REN [PMID 11549694, 12088862, 18679781, 19371736, 20175999, 22100847 and 1 more]; SIRT1 [PMID 16003179, 18482975].
AGT catalyses a step that follows the step catalysed by SLC27A5 [PMID 16003179, 22531947]; SLC7A7 [PMID 11544277, 17666345]; SMAD2 [PMID 28235592]; SMAD3 [PMID 28235592]; SOD1 [PMID 12489993, 17666345]; SOD2 [PMID 11929863, 17666345, 20110409, 23964924]; SRC [PMID 17666345, 18296501]; TBX19 [PMID 16390921, 22100847, 28235592]; TGFB1 [PMID 18511507, 28235592]; TNF [PMID 12723939, 16492401, 16754782, 16891052, 16968468, 17026986 and 10 more]; TRIB1 [PMID 16003179, 24097064]; VIP [PMID 19926922, 28235592]; XDH [PMID 17666345, 20888885].
AGT catalyses a step that precedes the step catalysed by ABCB1 [PMID 6257467, 7588239, 8423551, 8583479, 8952583, 16788141 and 7 more]; HIF1A [PMID 12869368, 22349312]; IFNG [PMID 1883394, 8125934, 9846481, 10677043, 11287959, 11355880 and 14 more]; IL1B [PMID 15123525, 16531806, 16940222, 17709902, 18550065, 18854758 and 10 more]; INS [PMID 20960276, 26364587, 29084084]; KCNH2 [PMID 12869368, 34058295]; KCNJ5 [PMID 6257467, 7588239, 8423551, 8583479, 8952583, 16788141 and 7 more]; NOS3 [PMID 20562903, 29084084]; NPPA [PMID 2434734, 2931268, 6257467, 7588239, 8423551, 8583479 and 8 more]; OGG1 [PMID 19193190, 30354818]; PTH [PMID 15891005, 18331727]; SLC9A7 [PMID 11279194, 12869368]; SOD2 [PMID 15964507, 16619034, 17895890, 18930813, 19265433, 21355852 and 1 more]; TNF [PMID 29084084, 32613688]; VDR [PMID 15883634, 16048257, 18331727].
AGT changes the state of ALDH3B1 [PMID 20699116, 30354818, 30703374]; ALG2 [PMID 18331727, 18997320]; ALOX5 [PMID 7577949, 18331727]; ALPP [PMID 16815919, 18331727]; ANXA5 [PMID 11578147, 16076491, 18331727]; AOC1 [PMID 12072962, 18331727]; ATP5PF [PMID 15123525, 15949477, 16531806, 16940222, 17709902, 18550065 and 11 more]; BCL2 [PMID 15123525, 16531806, 16940222, 17136320, 17709902, 18550065 and 11 more]; BID [PMID 15123525, 15126337, 16531806, 16940222, 17709902, 18331727 and 16 more]; CALM1 [PMID 15381065, 15628869, 18331727]; CAPN1 [PMID 18331727, 31398423]; CASP1 [PMID 12869368, 26901245]; CASP3 [PMID 10222263, 15123525, 15126337, 16531806, 16940222, 17709902 and 16 more]; CASP7 [PMID 10222263, 29084084]; CASR [PMID 8063817, 11355880, 18065418, 18331727]; CCK [PMID 16003179]; CCL2 [PMID 19158351]; CCL5 [PMID 13678430, 29084084]; CDK5R1 [PMID 18242949, 18331727]; CP [PMID 12869368, 17242517, 18331727]; CXCL10 [PMID 13678430, 29084084]; CXCL8; CYCS [PMID 10222263, 10356289, 10358093, 29084084]; F8 [PMID 11513607, 18331727]; GABBR1 [PMID 15627515, 18331727].
AGT changes the state of GABBR2 [PMID 15627515, 18331727]; GAST [PMID 9277405, 18331727]; GCG [PMID 838844, 16003179]; GH1 [PMID 838844, 1890151, 16003179]; GUCY1A1 [PMID 29084084]; GUCY1B1 [PMID 29084084]; HPRT1 [PMID 22303861, 28454271, 29084084]; ICAM1; IDO1 [PMID 16834326, 29084084]; IFNG [PMID 13678430, 29084084]; IL10 [PMID 13678430, 29084084]; IL1B [PMID 12869368, 18331727, 21320518, 24158569, 26901245]; IL2 [PMID 15123525, 16531806, 16940222, 17709902, 18331727, 18550065 and 13 more]; IL5 [PMID 13678430, 29084084]; IL6; ITGB1BP2 [PMID 18331727, 23184943]; ITIH1 [PMID 16768462, 18331727]; ITIH2 [PMID 16768462, 18331727]; JAK2; JUN; KCNH2 [PMID 12869368, 19139152, 24200993]; MAPK1; MAPK3; MARCO [PMID 18331727, 18836211]; MGP [PMID 18331727, 18369157].
AGT changes the state of MMP2 [PMID 11929863, 15123525, 16531806, 16940222, 17561096, 17709902 and 14 more]; MMP9 [PMID 18331727, 22314268]; MT1A [PMID 10548558, 29084084]; NFKBIA; NR3C1 [PMID 6257467, 7588239, 8423551, 8583479, 8952583, 11861974 and 8 more]; NR3C2 [PMID 6257467, 7588239, 8423551, 8583479, 8952583, 15362971 and 12 more]; OCLN [PMID 11054866, 18331727]; PARP1 [PMID 10811113, 15123525, 15126337, 16024610, 16531806, 16940222 and 15 more]; PCDH19 [PMID 18331727, 18469813]; PPP1R12A; PRL [PMID 6197504, 18331727, 36682589]; PRLR [PMID 6197504, 18331727]; PRNP [PMID 15123525, 16531806, 16940222, 17709902, 18550065, 18854758 and 11 more]; PTK2 [PMID 9388267, 9706149, 9755104, 10640419, 10811113, 10828028 and 32 more]; RYR1 [PMID 15381065, 15628869, 18331727]; S100A13 [PMID 16766622, 18331727]; S100A2 [PMID 17239974, 18331727]; S100A8 [PMID 17050004, 18331727]; S100A9 [PMID 17050004, 18331727]; SERPINE1 [PMID 11681624]; SOD1 [PMID 18331727]; SST [PMID 12869368, 16601281]; STAT1; STAT3; SUGT1 [PMID 18331727, 23184943].
AGT changes the state of TGFB1 [PMID 19268487]; TJP1 [PMID 11054866, 18331727]; TK1 [PMID 22303861, 28454271, 29084084]; TNF [PMID 13678430, 29084084]; TNFAIP6 [PMID 16768462, 18331727]; TNNC1 [PMID 18212018, 18331727]; TP53 [PMID 15123525, 16531806, 16940222, 17136320, 17709902, 18550065 and 13 more]; TSG101 [PMID 6257467, 7588239, 8423551, 8583479, 8952583, 16788141 and 7 more]; UMOD [PMID 18331727, 35263610]; VEGFA; WNT5A [PMID 18331727, 24658506].
AGT controls consumption of diquat; ethanol [PMID 15123525, 16531806, 16940222, 17709902, 18550065, 18854758 and 10 more]; paraquat.
AGT controls expression of ABCB1; ACE; ACTA2; ADAMTS1; AGTR1 [PMID 18060435]; AGTRAP; APOE; BAX; BCL2; BMP4; CCL2; CDH1; CDKN1B; COL3A1; CTNNB1; CYBA; CYBB; CYP11B1 [PMID 19900470]; CYP11B2 [PMID 19900470]; DUSP5; DYRK2; EDN1; EGR1; F3 [PMID 18060435]; FGF5.
AGT controls expression of FILIP1L; FOSL1; FOXO1 [PMID 36682589]; FZD2; GLI1; GLI2; GLI3; HBEGF; HDAC9; HIVEP1; HMOX1; ICAM1; ID2; IER2; IER3; IL1B; IL6; INHBA; IRF1; KDR; KLF10; KLF9; LIF; MAFF; MDM2.
AGT controls expression of MMP7; MN1; NFE2L2 [PMID 27983965]; NFIL3; NOS2; NOS3; NPHS2; NUP98; OLR1; PECAM1; PLAUR; PPP1R3C; PTCH1; PTEN; PTGS2; RCAN1; RELA; REN; RGS3; S100A4; SHH; SLC25A32; SMO; SNAI1; SNN.
AGT controls expression of SPRY2; TGFB1 [PMID 19969051]; TGIF1; THBS1; TIMP1; TNF; TWIST1; VCAM1; VEGFA; VIM; WNT1.
AGT controls production of 8-hydroxy-2'-deoxyguanosine [PMID 30354818]; aldosterone [PMID 6257467, 7588239, 8423551, 8583479, 8952583, 16788141 and 6 more]; angiotensin (1-9) [PMID 12623933]; inositol phosphate [PMID 1337236, 16794485]; malonaldehyde [PMID 30354818, 30703374]; nitric oxide [PMID 29084084]; potassium atom [PMID 12869368]; reactive oxygen species [PMID 15123525, 16531806, 16940222, 17709902, 18550065, 18854758 and 10 more]; sodium atom [PMID 12869368]; superoxide.
AGT has its expression controlled by ACE2 [PMID 26862037]; CMA1 [PMID 19969051]; ERN1 [PMID 28973481]; ESR1 [PMID 14699072, 25136773]; FOS [PMID 17214612, 19211927]; HIF1A [PMID 19211927, 28973481]; INS [PMID 28628672, 31596606]; JUN [PMID 17214612]; KRAS; TGFB1 [PMID 30165855]; XBP1 [PMID 28973481].
AGT has its state changed by ABCB1 [PMID 23896426, 25728017]; ABCG2 [PMID 23896426, 37660740]; ACE2 [PMID 2443571, 2708524, 10924499, 10969042, 11815627, 15283675]; ADIPOQ [PMID 19081562, 19698761]; AKR1C3 [PMID 19010312, 19698761, 20036328]; AKT1 [PMID 26111765, 32045588]; ALAD [PMID 16341691, 19515364, 20510440, 23896426, 30025905, 30081045]; ALB [PMID 16027354, 26111765]; ALDH2 [PMID 20977208, 23896426, 25263579, 26111765, 28212632, 31144504]; APP [PMID 17964426, 20977208, 26111765, 31144504]; ATOX1 [PMID 23896426, 32278528]; ATP7A [PMID 11350187, 14985339, 15467011, 15923132, 21336677, 23345593 and 5 more]; ATP7B [PMID 16549536, 23896426, 24368744, 24522273, 32278528]; BACH1 [PMID 23896426, 36096218]; BCL2 [PMID 15449323, 31144504]; BGN [PMID 20977208, 26111765, 31144504, 35234341]; BMP15 [PMID 19698761, 22366471]; BMP2 [PMID 19698761, 23313114]; CA1 [PMID 23720494, 23896426]; CGA [PMID 19501113, 19698761, 20378682, 22451503]; CGB3 [PMID 8263139, 18191855, 19368227, 19698761, 20130263, 22429990 and 2 more]; CGB5 [PMID 8263139, 18191855, 19368227, 19698761, 20130263, 22429990 and 2 more]; CGB8 [PMID 8263139, 18191855, 19368227, 19698761, 20130263, 22429990 and 2 more]; CLDN3 [PMID 23053666, 23896426]; CLDN4 [PMID 23053666, 23896426].
AGT has its state changed by COMT [PMID 15288375, 19698761]; CP [PMID 12572680, 20977208, 26111765, 31144504]; CYP19A1 [PMID 9435150, 16024248, 16030167, 16054388, 16569475, 19698761 and 4 more]; CYP1A1 [PMID 19698761, 31374317]; CYP2C19 [PMID 9714305, 19698761]; CYP3A4 [PMID 22524704]; DDAH2 [PMID 26111765, 32135237]; EGF [PMID 1502195, 23896426]; EPO [PMID 22013135, 26111765]; ESR1 [PMID 16061840, 19698761, 23896426, 31689473]; ESRRA [PMID 19698761, 20351196]; FGF8 [PMID 19698761]; FGF9 [PMID 19698761, 22798350]; FSHB [PMID 8263139, 17028438, 18535249, 19081562, 19501113, 19698761 and 12 more]; GCLC [PMID 23896426]; GCLM [PMID 23896426, 25728017, 26111765]; GDF9 [PMID 19698761, 22366471]; GSTT1 [PMID 23896426, 25728017, 26111765]; HECTD4 [PMID 23896426, 28212632]; HMOX1 [PMID 15602829, 26111765]; HSD17B1 [PMID 16054388, 18855374, 19698761]; HSD17B12 [PMID 16166196, 17280614, 17641292, 19698761]; HSD17B2 [PMID 16054388, 19698761]; HSD17B4 [PMID 16054388, 19698761]; HSD17B7 [PMID 16054388, 19698761].
AGT has its state changed by HSPA1B [PMID 16513158, 23896426]; IFNA1 [PMID 16005709, 23896426]; IFNA13 [PMID 16005709, 23896426]; IFNG [PMID 19306086, 23896426]; IGF1 [PMID 17656051, 19081562, 19698761, 21239528, 21315524, 22798350 and 2 more]; IGF2 [PMID 19698761, 24055520]; IL1A [PMID 1502195, 9278552, 23896426]; IL1B [PMID 1502195, 23896426]; IL1RN [PMID 18474811, 26111765]; IL6 [PMID 16513158, 20471814, 21333594, 23896426]; LEP [PMID 10965932, 23896426]; LHB [PMID 8263139, 19394185, 19698761, 23433069]; MCOLN1 [PMID 20864526, 23896426]; MET [PMID 26111765, 32045588]; MIR141 [PMID 26111765, 26548909]; MIR182 [PMID 22045813, 23896426]; MIR183 [PMID 22045813, 23896426]; MIR96 [PMID 22045813, 23896426]; MT1A [PMID 22995156, 23896426]; MT2A [PMID 20303360, 21328412, 22005883, 23896426]; MTHFR [PMID 23896426, 24583748]; MYL2 [PMID 23896426, 28212632]; NAMPT [PMID 19698761, 23315983]; NBDY [PMID 23720494, 23896426]; NGB [PMID 19154338, 23896426].
AGT has its state changed by OTUB1 [PMID 20977208, 26111765, 31144504, 35234341]; PON1 [PMID 20079818, 26111765]; PON3 [PMID 20079818, 26111765]; PPCDC [PMID 23720494, 23896426]; PRKD2 [PMID 26111765, 37951334]; PRL [PMID 2943108, 12650681, 19698761]; PSEN1 [PMID 21239495, 23896426]; PTEN [PMID 26111765, 26548909]; REN [PMID 4289389, 4322712, 4330891, 4360430, 12045255, 12927775 and 2 more]; SCO1 [PMID 21563821, 23896426]; SCO2 [PMID 21563821, 23345593, 23896426]; SELENBP1 [PMID 23720494, 23896426]; SLC11A2 [PMID 12388109, 19306086, 22562489, 23896426, 25483413, 28904291]; SLC23A1 [PMID 20519558, 31144504]; SLC23A2 [PMID 31144504]; SLC30A1 [PMID 18615482, 23896426]; SLC30A2 [PMID 17065149, 17126599, 17349999, 19494234, 19496757, 23896426]; SLC30A3 [PMID 17349999, 23896426]; SLC30A5 [PMID 17234632, 23896426]; SLC30A8 [PMID 16984975, 23896426]; SLC31A1 [PMID 23896426, 25594011, 32278528]; SLC31A2 [PMID 23896426, 24522273]; SLC39A1 [PMID 11301334, 12888280, 14525987, 15322118, 17126599, 23896426 and 1 more]; SLC39A14 [PMID 23896426, 28904291]; SLC39A4 [PMID 12801924, 14709598, 15322118, 17126599, 17202136, 23896426].
AGT has its state changed by SLC39A6 [PMID 12839489, 17126599, 18272141, 23896426]; SLC39A8 [PMID 18390834, 22345571, 23896426, 26102734, 34822840]; SLC47A1 [PMID 23896426, 27871888]; SLC47A2 [PMID 23896426, 27871888]; SLC4A7 [PMID 17687451, 23896426]; SLC7A11 [PMID 20977208, 26111765, 31144504, 35234341]; SLC8A1 [PMID 10329968, 23896426]; SMIM1 [PMID 23720494, 23896426]; STIM1 [PMID 23896426, 24953315]; SULT1E1 [PMID 19698761]; TGFB1 [PMID 18635743, 19698761, 26111765, 30365941]; TNF [PMID 7532385, 16030167, 16513158, 17026986, 19306086, 19698761 and 3 more]; TRPC1 [PMID 23896426, 24953315]; TRPM7 [PMID 23896426, 30770447, 32080757]; TRPV5 [PMID 23896426, 23968883]; TRPV6 [PMID 21146870, 23896426, 23968883]; VDR [PMID 19515364, 20692022, 23433214, 23896426].
AGT is affected by (+)-catechin [PMID 22295890]; (E)-4-oxonon-2-enal [PMID 31144504]; 17alpha-ethynylestradiol [PMID 11095476, 17374706, 17519148]; 17beta-estradiol [PMID 14699072, 16097371, 17336289, 19484750, 19698761, 25136773 and 3 more]; 2,3,7,8-tetrachlorodibenzodioxine [PMID 20959002, 21215274, 23864506, 28011154, 32109520]; 2-(2-amino-3-methoxyphenyl)chromen-4-one [PMID 15539634, 20523338]; 3-isobutyl-1-methyl-7H-xanthine [PMID 28628672, 31596606]; 4,4'-sulfonyldiphenol [PMID 27685785, 28628672, 30951980]; 4-Hydroperoxy-2-nonenal; 4-hydroxynon-2-enal; 7,9-dihydro-1H-purine-2,6,8(3H)-trione [PMID 25493383, 30710622]; 8-Br-cAMP [PMID 22079614]; BAY11-7085 [PMID 16705055]; Candesartan cilexetil [PMID 10517737, 15361886]; Copper; EC 3.4.15.1 (peptidyl-dipeptidase A) inhibitor [PMID 1668233, 2474097, 2580169, 6105291, 6388325, 7000102]; Flavonoids analog [PMID 23994555]; Glucose [PMID 12130563, 15677497, 16452552, 19225232, 19861503]; L-ascorbic acid [PMID 26111765, 31144504]; Mibefradil [PMID 18331727]; N(alpha)-methyl-L-tryptophan [PMID 31054353]; N-desethylamiodarone [PMID 17214612]; N-methyl-4-phenylpyridinium [PMID 24810058]; Neferine [PMID 20523338]; Niacin [PMID 18550065].
AGT is affected by Nicotinic acid [PMID 18550065]; O-methyleugenol [PMID 32234424]; PD123319 [PMID 16003179, 18206046]; Pachymic acid [PMID 28578904]; Resveratrol [PMID 12237323, 18420994, 19373235, 20429690, 20709957, 21071431 and 4 more]; Rosiglitazone [PMID 31596606]; Thiorphan [PMID 27649628]; Tiron [PMID 15677497]; U0126 [PMID 30354818]; Zinc deficiency; acetylsalicylic acid [PMID 3189434]; actinomycin D [PMID 16705055, 17214612]; aflatoxin B1 [PMID 20106945]; aldosterone [PMID 9124547]; amiloride [PMID 7357812]; amiodarone [PMID 17214612]; amlodipine [PMID 21376258]; apocynin [PMID 15677497]; aristolochic acid A [PMID 33212167]; aspartame [PMID 31655124]; atenolol [PMID 14639093]; benazepril [PMID 11501062, 11798627, 12676074, 17177138, 18390891, 19018797]; benidipine [PMID 18331727]; benzo[a]pyrene [PMID 19770486, 27195522, 27901495, 32234424]; bis(2-ethylhexyl) phthalate [PMID 20920545, 31163220].
AGT is affected by bisphenol A [PMID 21786754, 25103225, 27685785, 30248606, 30677511, 30903817 and 4 more]; butan-1-ol [PMID 12890486]; butanal [PMID 26079696]; cadmium atom [PMID 36602393]; cadmium dichloride [PMID 35844137]; candesartan [PMID 18551021, 18679781]; captopril [PMID 31181250, 33007385, 35844137]; carvedilol [PMID 12004934, 12538430, 16794485, 19183357, 21047287, 21166975]; chymostatin [PMID 27649628, 33380422]; cisplatin [PMID 20705681]; clozapine [PMID 11549694]; copper(II) sulfate [PMID 19549813, 31144504]; cordycepin [PMID 36731150]; cortisol [PMID 7473517]; cyclosporin A [PMID 20106945, 23830897, 25562108, 27344345, 27989131]; dexamethasone [PMID 19853017, 28628672, 31596606]; diminazene diaceturate [PMID 26862037]; dopamine [PMID 11549694]; dorsomorphin [PMID 24965170]; doxorubicin [PMID 29803840]; efonidipine hydrochloride [PMID 18331727]; elcometrine [PMID 17519148]; enalapril [PMID 2474097, 12145768, 18300870, 18679781, 20829712]; enalaprilat dihydrate [PMID 16452552]; ergosta-4,6,8(14),22-tetraen-3-one [PMID 28578904].
AGT is affected by estrogen [PMID 185040]; fulvestrant [PMID 30677511]; fumonisin B1 [PMID 18206046]; furosemide [PMID 18081357]; genistein [PMID 25136773]; goralatide [PMID 31181250, 33007385]; hydrogen peroxide [PMID 20044591]; hydrogen sulfide [PMID 29084084]; indometacin [PMID 3038419, 28628672]; irbesartan [PMID 10082498, 14639093, 16794485]; irinotecan [PMID 18927307]; isoprenaline [PMID 1534315, 1653766, 11709406, 19023134, 20409916, 24117263 and 2 more]; ketamine [PMID 6349867]; labetalol [PMID 14627]; lead(0); levonorgestrel [PMID 17519148]; linoleic acid hydroperoxide [PMID 26111765]; lipopolysaccharide [PMID 26862037, 27302421]; lisinopril dihydrate [PMID 8393685, 27649628]; losartan [PMID 1387008, 7965263, 8403307, 8423551, 8583479, 8952583 and 14 more]; malonaldehyde; miquelianin [PMID 12054679]; naringin [PMID 22798349]; nickel atom; olmesartan [PMID 16003179].
AGT is affected by paclitaxel [PMID 20705681]; paracetamol [PMID 29067470]; paraquat [PMID 15458575, 19969051, 20035857, 33737140]; perfluorooctanoic acid [PMID 26879310]; perindopril [PMID 2549899, 2605800, 9808682, 34737150]; pindolol [PMID 7104148]; progesterone [PMID 1337236]; propanal [PMID 26079696]; propranolol [PMID 14627, 1653766, 7104148]; prostaglandin E1 [PMID 9195357]; quercetin [PMID 21632981, 22295890]; raloxifene hydrochloride [PMID 17336289]; reboxetine [PMID 16717144]; rotenone [PMID 15677497]; sildenafil citrate [PMID 15613622]; silicon dioxide [PMID 23806026, 25895662]; simvastatin [PMID 17513949, 18475152, 19225232]; sodium arsenite [PMID 28973481, 29301061, 29361514, 37682722]; sodium chloride [PMID 20829712]; spironolactone [PMID 7357812, 9595286]; succimer [PMID 26378955]; sunitinib [PMID 31533062]; tamoxifen [PMID 14699072]; thiopental [PMID 6349867]; titanium dioxide [PMID 22352400].
AGT is affected by triclosan [PMID 30510588]; troglitazone [PMID 17666345]; valproic acid [PMID 23527032, 29154799, 29501571]; valsartan [PMID 10082498, 11244025, 11501062, 12676074, 12846741, 14638905 and 9 more]; zearalenone [PMID 36828454].
AGT is in a complex with ESR1; HIF1A; LNPEP; XBP1.